Curated chemical-gene interactions, Comparative Toxicogenomics Database
Organism: Homo sapiens

The compound results in increased expression of mRNA:
- CES1, CES2, CES3 (PMID 21951919)
- CXCL8, GCLM (PMID 27965148)
- HMOX1 (PMID 20673999)

The compound results in decreased expression of mRNA:
- CCNB1, CDC25C, CDK1 (PMID 20673999)

The compound results in decreased expression of protein:
- CCNB1, CDC25C, CDK1 (PMID 20673999)

The compound results in increased activity of protein:
- ESR1 (PMID 11145352)

Interactions in context:
- CAT protein inhibits the reaction [the compound results in decreased expression of CCNB1 mRNA] (PMID 20673999)
- CAT protein inhibits the reaction [the compound results in decreased expression of CDC25C mRNA] (PMID 20673999)
- CAT protein inhibits the reaction [the compound results in decreased expression of CDK1 mRNA] (PMID 20673999)
- CAT protein inhibits the reaction [the compound results in increased expression of CES1 mRNA] (PMID 21951919)
- CAT protein inhibits the reaction [the compound results in increased expression of CES2 mRNA] (PMID 21951919)
- CAT protein inhibits the reaction [the compound results in increased expression of CES3 mRNA] (PMID 21951919)
- CAT protein inhibits the reaction [the compound results in increased expression of HMOX1 mRNA] (PMID 20673999)
- [Loperamide results in decreased activity of CES2 protein] which results in increased susceptibility to the compound (PMID 21951919)
- [the compound co-treated with 4,4'-isopropylidenediphenol dimethacrylate co-treated with triethylene glycol dimethacrylate] results in increased activity of ESR1 protein (PMID 11145352)
- the compound promotes the reaction [ESR1 protein binds to ESR1 protein] (PMID 37696476)
- [4,4'-isopropylidenediphenol dimethacrylate co-treated with triethylene glycol dimethacrylate co-treated with the compound co-treated with Benzoyl Peroxide] results in increased expression of PTGS2 mRNA (PMID 15264312)
- [4,4'-isopropylidenediphenol dimethacrylate co-treated with triethylene glycol dimethacrylate co-treated with the compound co-treated with Benzoyl Peroxide] results in increased expression of PTGS2 protein (PMID 15264312)

Compound: Bisphenol A-Glycidyl Methacrylate (MeSH D017438)
